Methylglyoxal degradation in Vibrio parahaemolyticus serotype O3:K6 (strain RIMD 2210633)

Class: Secondary metabolite metabolism

Sub-pathway: (R)-lactate from methylglyoxal
Step 1 of 2: Probable lactoylglutathione lyase, gene gloA (VP2109), UniProt P46235, EC 4.4.1.5
  (R)-S-lactoylglutathione = methylglyoxal + glutathione [RHEA:19069]
  Cofactors: Ni(2+)
  Function: Catalyzes the conversion of hemimercaptal, formed from methylglyoxal and glutathione, to S-lactoylglutathione.
Step 2 of 2: Hydroxyacylglutathione hydrolase, gene gloB (VP2295), UniProt Q87MG0, EC 3.1.2.6
  an S-(2-hydroxyacyl)glutathione + H2O = a 2-hydroxy carboxylate + glutathione + H(+) [RHEA:21864]
  Cofactors: Zn(2+)
  Evidence for the pathway: by sequence model
